Possible Homo sapiens genes, matched automatically to the figure's text: EGFR, IGF1R, TNF, PTEN, USP7, CYLD, PDK1, USP39, UCHL5, USP16, USP13, USP43, MTOR, USP22

Caption: Role of DUBs in the PI3K/AKT, NF-κB and MYC pathways in urologic cancers. PI3K/AKT pathway: Transmembrane tyrosine kinase growth factor receptors such as EGFR and IGF-1R can activate PI3K. This leads to phosphorylation of PIP2 into PIP3. PDK1 and AKT proteins are then recruited to the plasma membrane, where PDK1 phosphorylates threonine at position 308 of AKT, activating AKT. Once activated, AKT phosphorylates downstream targets, such as mTOR, which serve a crucial role in cancer occurrence and development. Mechanistically, USP7 interacts with K13 and K289 to deubiquitinate PTEN. This reduces its single-stranded form, leading to nuclear rejection and PTEN inactivation, which promotes cancer occurrence and metastasis. Although USP13 could promote PI3K-AKT-induced invasion and metastasis of PCa, further exploration is needed to understand the underlying mechanisms. USP39 knockdown has been reported to markedly inhibit the phosphorylation of AKT at Serine 473, thus preventing the activation of the AKT signaling pathway in RCC. Overexpression of UCHL5 activates the AKT/mTOR signaling pathway, which further activates the downstream target c-MYC, promoting the proliferation and migration of BCa. NF-κB pathway: The cell membrane receptor undergoes conformational changes when TNF binds to it and transmits a signal to IKK kinase. This leads to the phosphorylation of the IkB protein and its dissociation from the trimeric complex. Subsequently, nuclear localization sequences are exposed on the NF-κB dimer, allowing rapid translocation into the nucleus and activation of target genes. The CYLD protein functions by inhibiting the ubiquitination of IκB and retaining the NF-κB heterodimer p65/p50 in the cytoplasm, thereby suppressing the proliferation, migration and invasion of BCa cells. Further research is necessary to ascertain how USP13 regulates the NF-κB signaling pathway and how USP17 regulates these genes or the site it uses to regulate this pathway. MYC pathway: Multiple upstream signaling pathways, including the PI3K/AKT/mTOR pathway, phosphorylate MYC to enhance its DNA-binding ability. Phosphorylated MYC forms a dimer with Max and initiates downstream DNA transcription for cellular growth and proliferation. USP16 knockdown markedly inhibits PCa cell growth. USP43 deubiquitinase activity mostly deubiquitinates c-MYC at K148 and K289, stabilizing it and promoting BCa metastasis. Overexpression of USP43 protein in BCa hinders FBXW7 accessibility and raises the possibility of contact with c-MYC, which prevents c-MYC breakdown. USP, ubiquitin-specific protease; NF-κB, nuclear factor κB; EGFR, epidermal growth factor receptor; IGF-1R, insulin-like growth factor-1 receptor; PIP2, phosphatidylinositol 4,5-diphosphate; PIP3, phosphatidylinositol 3,4,5-triphosphate; CYLD, lysine 63 deubiquitinase; PDK1, phosphoinositide-dependent kinase 1; PTEN, phosphatase and tensin homologue; FBXW7, F-box and WD repeat domain containing 7
Paper: Roles of deubiquitinases in urologic cancers (Review). Liangpei Wu, et al. Oncol Lett. 2024 Dec;28(6). PMC11544529, F2
Pathway figure: DUBs in the PI3K/AKT, NFKB and MYC pathways in urologic cancers
